Pathway figure: Mn Porphyrin-Based Redox-Active Drugs: Differential Effects as Cancer Therapeutics and Protectors of Normal Tissue Against Oxidative Injury
Paper: Mn Porphyrin-Based Redox-Active Drugs: Differential Effects as Cancer Therapeutics and Protectors of Normal Tissue Against Oxidative Injury. Ines Batinic-Haberle, et al. Antioxid Redox Signal. 2018 Dec 1;29(16):1691-1724. PMC6207162, F13

Caption: Differential impact of MnPs on normal tumor tissue. Data generated by us and others demonstrate that MnP, in the presence of H2O2, drives radioprotection of normal tissue but suppression of tumor growth. Based on present studies, we came up with the following explanation. The rather simplified scheme aims to identify only major pathways that are involved in the actions of MnPs and presumably other metal-based drugs and which have been investigated in both tumor and normal tissue. The differential effects originate from the differences in the local redox environments of those tissues: that is, much larger tumor than normal cell/tissue levels of H2O2 (black circles) and MnPs (black stars). In the presence of H2O2 and GSH, MnP catalyzes S-glutathionylation of protein cysteines, described by –. The reactants in both cells/tissues are the same and the underlying fundamental reactions would have the same rate constants. However, the different yields observed from these reactions derive from the different levels of those reactants. Due to its high intracellular levels, GSH is not a rate-limiting reactant. We have thus far demonstrated that NF-κB, a master transcription factor, has been suppressed in both tumor and normal cells/tissues. We have also shown that HIF-1α was suppressed in normal lungs exposed to RT and in sc flank 4T breast tumor model; HIF-1α might have been regulated by NF-κB (, , , ). The redox proteomic data show that NF-κB pathway is the main pathways affected in 4T1 mouse breast cancer cells treated with MnP/Asc as a source of H2O2—its massive S-glutathionylation was demonstrated (, , , , , , ). The suppression of NF-κB is larger in tumor than normal cell/tissue, as a result of the higher levels of reactants (H2O2, MnP), and leads to massive tumor apoptosis. With regard to other key transcription factor, Nrf2, we only have direct evidence for the effect of MnP on Nrf2 activation in the normal hematopoietic stem/progenitor cells; presumably, the oxidation of Keap1 cysteines by MnP might have been involved (). Indirect evidence was obtained in a rat kidney I/R injury model, where treatment of rats with MnTnHex-2-PyP5+-containing preparation upregulated numerous endogenous antioxidative defenses, including SODs, GPx, and peroxiredoxins (). Although we expect that Nrf2 is not activated in tumor cells/tissues, we do not have unambiguous experimental data to validate this expectation; morever, we do see S-glutathionylation of Keap1 when 4T1 breast cancer cells were treated with MnP/Asc (). Yet, Nrf2 may be controlled in ways other than oxidation of Keap1 cysteines with MnP (see Section V.B.5). MAPK and phosphatases, as well as the cross talk between Nrf2 and NF-κB, may be involved (). Both MAPK and phosphatases have redox-sensitive cysteines. Our redox proteomics indicate that MnP S-glutathionylates p38, MAPK, and PKC, as well as phosphatase type 2A (). Subsequent data from Park's group () demonstrated the MnP-driven inactivation of p38, AKT, JNK, PKC, and ERK MAPK in 4T1 cells, which suggested the interaction of MnP with the cysteines of these entities as well; direct evidence on the S-glutathionylated cysteines of those kinases is still lacking. See review by Chong et al. () on the complex redox-sensitive pathways, some of which via NF-κB may be involved in the actions of MnPs. p38, p38 mitogen-activated protein kinase.
